Organism: Homo sapiens

Regulation collected from pathway and interaction resources:
STAT3 (Signal transducer and activator of transcription 3) activates [this gene product] [InnateDB, Lit-BM-17, NetPath, Wang; PMID 15677474]
STAT5A (Signal transducer and activator of transcription 5A) activates [this gene product] [NetPath, Wang; PMID 15677474]
STAT5B (Signal transducer and activator of transcription 5B) activates [this gene product] [NetPath, Wang; PMID 15677474]
Signalling regulators without a cited paper, each activates [this gene product]: STAT1, STAT2, STAT4, STAT6 [Wang]
PPARG (Peroxisome proliferator-activated receptor gamma) induces transcription of [this gene product] [TRRUST, DoRothEA confidence D; PMID 20357037]
Transcription factors without a cited paper, each regulates transcription of [this gene product]: STAT1 [KEGG, PAZAR, DoRothEA confidence A]
hsa-miR-145 targets the mRNA of [this gene product] [miRTarBase; PMID 23392170]
Binding partners, no direction known: GRB2 [HPRD, HuRI; PMID 9344857]; NCK1 [HINT, HPRD, InnateDB, Lit-BM-17; PMID 17803907, 33961781, 9344857]; NCK2 [HINT, HuRI, IntAct; PMID 33961781, 32296183]; SORBS3 [BioGRID, HINT, HPRD, HuRI, IntAct, Lit-BM-17, SPIKE; PMID 15242778, 32296183]

Intercellular roles and location: intracellular, plasma membrane
NetPath pathways: Leptin; Prolactin

Target: SOCS7
Identifier: O14512
Protein name: Suppressor of cytokine signaling 7